RHEA:10764: anthocyanidin synthase

Enzyme classification: EC 1.14.20.4, anthocyanidin synthase
Equation: (2R,3S,4S)-leucocyanidin + 2-oxoglutarate + O2 = (4S)-2,3-dehydroleucocyanidin + succinate + CO2 + H2O + H(+)
Left side:
- (2R,3S,4S)-leucocyanidin: CHEBI:11412; formula C15H14O7, charge 0; SMILES Oc1cc(O)c2c(c1)O[C@H](c1ccc(O)c(O)c1)[C@@H](O)[C@H]2O
- 2-oxoglutarate [2-oxoglutarate(2−)]: CHEBI:16810; formula C5H4O5, charge -2; SMILES O=C([O-])CCC(=O)C(=O)[O-]
- O2 [dioxygen]: CHEBI:15379; formula O2, charge 0; SMILES O=O
Right side:
- (4S)-2,3-dehydroleucocyanidin [(4S)-2,3-dehydroleucocyanidin(1−)]: CHEBI:138948; formula C15H11O7, charge -1; SMILES [O-]C1=C(c2ccc(O)c(O)c2)Oc2cc(O)cc(O)c2[C@@H]1O
- succinate [succinate(2−)]: CHEBI:30031; formula C4H4O4, charge -2; SMILES O=C([O-])CCC(=O)[O-]
- CO2 [carbon dioxide]: CHEBI:16526; formula CO2, charge 0; SMILES O=C=O
- H2O [water]: CHEBI:15377; formula H2O, charge 0; SMILES O
- H(+) [hydron]: CHEBI:15378; formula H, charge 1; SMILES [H+]
Reaction SMILES (left to right): OC1=CC=C([C@H]2OC3=C\C(O)=C/C(O)=C\3[C@H](O)[C@@H]2O)C=C1O.O=C([O-])CCC(=O)C(=O)[O-].O=O>>[O-]C1=C(C2=CC=C(O)C(O)=C2)OC2=C\C(O)=C/C(O)=C\2[C@@H]1O.O=C([O-])CCC(=O)[O-].O=C=O.[H]O[H].[H+]
Status: approved, chemically balanced.
Cross-references: MetaCyc RXN-602; KEGG R05723
Comment: Published in: Turnbull, J.J., Sobey, W.J., Aplin, R.T., Hassan, A., Firmin, J.L., Schofield, C.J. and Prescott, A.G. Are anthocyanidins the immediate products of anthocyanidin synthase? Chem. Commun. (2000) 2473–2474.
Specific form of: a (2R,3S,4S)-leucoanthocyanidin + 2-oxoglutarate + O2 = a (4S)-2,3-dehydroflavan-3,4-diol + succinate + CO2 + H2O + H(+) (RHEA:54436)

Enzymes curated in Swiss-Prot (1 proteins, 1 organisms):
- Arabidopsis thaliana (Mouse-ear cress): LDOX, Leucoanthocyanidin dioxygenase (Q96323; experimental; PMID:16153644)

Literature: PMID:10074715, PMID:11796114, PMID:14552794, PMID:16153644, PMID:16494872
